MNXR171811: reaction in the MetaNetX namespace

Reaction: acetyl-CoA + 3,4-dihydroxybenzaldehyde = 3-hydroxy-3-(3,4-dihydroxyphenyl)propanoyl-CoA
Mass and charge balanced.
Compounds:
- acetyl-CoA (MNXM1104266; chebi:57288), C23H34N7O17P3S, charge -4, SMILES CC(=O)SCCNC(=O)CCNC(=O)[C@H](O)C(C)(C)COP(=O)([O-])OP(=O)([O-])OC[C@H]1O[C@@H](N2C=NC3=C2N=CN=C3N)[C@H](O)[C@@H]1OP(=O)([O-])[O-]
- 3,4-dihydroxybenzaldehyde (MNXM2779; chebi:50205), C7H6O3, charge 0, SMILES O=CC1=CC=C(O)C(O)=C1
- 3-hydroxy-3-(3,4-dihydroxyphenyl)propanoyl-CoA (MNXM748103; chebi:145752), C30H40N7O20P3S, charge -4, SMILES CC(C)(COP(=O)([O-])OP(=O)([O-])OC[C@H]1O[C@@H](N2C=NC3=C2N=CN=C3N)[C@H](O)[C@@H]1OP(=O)([O-])[O-])[C@@H](O)C(=O)NCCC(=O)NCCSC(=O)CC(O)C1=CC=C(O)C(O)=C1

The same reaction in each source database:
- MetaCyc RXN-19744: 3-(3,4-dihydroxyphenyl)-3-hydroxypropanoate => 3,4-dihydroxybenzaldehyde + acetyl-CoA
- Rhea 62428: 3-hydroxy-3-(3,4-dihydroxyphenyl)propanoyl-CoA = 3,4-dihydroxybenzaldehyde + acetyl-CoA
- ModelSEED rxn42781: 3-(3,4-dihydroxyphenyl)-3-hydroxypropanoate = Acetyl-CoA + Protocatechualdehyde
